Target: PACS2
Organism: Homo sapiens
Identifier: Q86VP3
Protein name: Phosphofurin acidic cluster sorting protein 2

Regulation collected from pathway and interaction resources:
AKT1 (RAC-alpha serine/threonine-protein kinase) acts on PACS2 [PhosphoSite, REACH, Sparser, iPTMnet; PMID 19690460, 20430008]
BIRC2 (Baculoviral IAP repeat-containing protein 2) inhibits PACS2 [SIGNOR; PMID 24633224]
BIRC3 (Baculoviral IAP repeat-containing protein 3) inhibits PACS2 [SIGNOR; PMID 24633224]
hsa-miR-499-3p targets the mRNA of PACS2 [ncRDeathDB; PMID 24646523]
hsa-miR-499;hsa-miR-499-5p targets the mRNA of PACS2 [ncRDeathDB; PMID 24646523]
hsa-miR-637 targets the mRNA of PACS2 [miRTarBase; PMID 35951762]
Phosphorylation at Ser437 by AKT1 [PhosphoSite, REACH, Sparser; PMID 19690460, 20430008]
Binding partners, no direction known: PKD2 [HPRD, TRIP; PMID 15692563]; YWHAZ [HINT, IntAct; PMID 19481529, 33961781]

Intercellular roles and location: intracellular, ion channel, transporter